Relations of Homo sapiens glyoxylate in HumanCyc, through Pathway Commons
These relations were computed from reaction records, so a cited paper may support only one of the underlying steps.

glyoxylate is produced from acceptor; glycolate [PMID 4705431, 9038835, 10777549]; peptidylamidoglycolate.
glyoxylate is used to produce (S)-malate(2-); D-erythro-3-methylmalate(2-); coenzyme A(4-).
glyoxylate reacts with acetyl-CoA(4-); propionyl-CoA(4-).